flagellar basal-body rod protein FlgB (flgB, PA1077)

Organism: Pseudomonas aeruginosa PAO1
Location: Periplasmic
General function: bacterial-type flagellum-dependent cell motility, bacterial-type flagellum assembly

Gene Ontology:
Component: bacterial-type flagellum basal body; bacterial-type flagellum basal body, proximal rod
Process: bacterial-type flagellum-dependent cell motility; bacterial-type flagellum assembly